MNXR109357: quinoline:acceptor 2-oxidoreductase (hydroxylating)

Reaction: Reduced acceptor + quinolin-2-ol = quinoline + Acceptor + H2O
Not balanced or not checked.
Compounds:
- Reduced acceptor (MNXM1102419; keggC:C00030)
- quinolin-2-ol (MNXM1442; chebi:16365), C9H7NO, charge 0, SMILES OC1=CC=C2C=CC=CC2=N1
- quinoline (MNXM4096; chebi:17362), C9H7N, charge 0, SMILES C1=CC2=C(C=C1)N=CC=C2
- Acceptor (MNXM8975; keggC:C00028)
- H2O (WATER; mnx:WATER), H2O, charge 0, SMILES [H]O[H]
EC numbers: 1.3.99.17 (quinoline 2-oxidoreductase)

The same reaction in each source database:
- KEGG R05152 (quinoline:acceptor 2-oxidoreductase (hydroxylating)): Quinoline + Acceptor + H2O <=> 2(1H)-Quinolinone + Reduced acceptor
